CO₂ fixation into oxaloacetate (anaplerotic)

Organism: Arabidopsis thaliana
Source: AraCyc PMN 17

Steps:
1. CO2 + H2O <=> hydrogen carbonate + H+ (EC 4.2.1.1; RXN0-5224)
   enzyme: carbonic anhydrase, encoded by AT5G56330, AT2G28210, AT4G33580, AT1G23730, AT1G58180, AT4G21000, AT1G08080, AT5G04180, AT4G20990, AT1G70410, AT1G08065, AT3G52720, AT1G19580
   enzyme: Gamma carbonic anhydrase 2, mitochondrial, encoded by AT1G47260; evidence: PMID 12837548
   enzyme: Beta carbonic anhydrase 2, chloroplastic, encoded by CA2 (AT5G14740); evidence: PMID 7520589. Note: The cDNA encoding a β-carbonic anhydrase (β-CA2) has been identified and partially characterized in Arabidopsis thalaiana. The β-CA2 was localized to the cytosol indicating a different role than the β-CA1. The expression of β-CA2 was independent from light underlining the possible involvement of the enzyme in the synthesis of bicarbonate, the substrate for PEP carboxylase [PMID 7520589].
   enzyme: Beta carbonic anhydrase 1, chloroplastic, encoded by CA1 (AT3G01500); evidence: PMID 1463847, 8029363, 7520589. Note: The cDNA encoding a β-carbonic anhydrase (β-CA1) has been identified and partially characterized in Arabidopsis thaliana. The β-CA1 expression responded to elevated CO2 levels indicating the possibility for perceiving and responding to changes in environmental CO2 concentrations at the genetic level [PMID 1463847] [PMID 8029363]. The enzyme was localized to the chloroplast [PMID 7520589].
2. phosphoenolpyruvate + hydrogen carbonate => phosphate + oxaloacetate (EC 4.1.1.31; PEPCARBOX-RXN)
   enzyme: phosphoenolpyruvate carboxylase, encoded by PPC3 (AT3G14940); evidence: PMID 17894783, 20202167. Note: Phosphoenolpyruvate carboxylase (PEPC) is an enzyme often associated with photosynthesis in C4 plants such as Zea mays (see ZmPEPC). However, in C3 plants, such as Arabidopsis thaliana col, this enzyme may also play a role in several processes such as replenishing depleted TCA cycle compounds that have been used for nitrogen assimilation or providing carbon skeletons for nitrogen remobilization during senescence [PMID 17894783, 20202167]. There are two types of PEPCs found in plants. This PPC3 enzyme is one of three "plant-type PEPCs" found in Arabidopsis thaliana col. Overexpression of this enzyme in E.coli increased the PEP carboxylase activity of the extract indicating that this protein does have catalytic activty [PMID 17894783]. Interestingly, PPC3 and the other plant-type PEPCs may interact with with bacterial-type PEPCs to form complexes that allow PEPC activity to persist under conditions that would normally inhibit plant-type PEPC activity [PMID 20202167]. Arabidopsis has one bacterial-type PEPC, PPC4. When expressed alone in E.coli this protein had no PEPC activity [PMID 17894783]. However, when the RcPPC4 ortholog from Ricinus communis (castor bean) was incubated with PPC3 from Arabidopsis, an active heterooligomeric complex with novel PEPC enzymatic properties was generated [PMID 20202167]. This supports the previous finding of this type of heterooligomeric complex in vivo in castor bean [PMID 17894783]. Further work will be required to determine if a similar complex is formed in Arabidopsis, and, if so, what its enzymatic properties and biological significance are.
   enzyme: phosphoenolpyruvate carboxylase, encoded by PPC1 (AT1G53310), AT2G42600, AT1G68750, AT3G42628

Genes (21): ACA8, ACA2, GAMMA CA2, CA2, CA1, BCA5, BCA3, BCA6, ACA6, ACA7, ACA3, ACA4, BCA4, ACA5, ACA1, GAMMA CA1, PPC3, PPC1, PPC2, PPC4, AT3G42628

Identifier: PWYQT-4429
Pathway class: CO2 Fixation
References: PMID 16283377, 10515911, 9478969

Summary:
Supporting evidence for this pathway in Arabidopsis thaliana col: This pathway is on the list of Ubiquitous Plant Pathways (UPP) that was generated for the COMET project, which includes pathways that are thought to be present in all or most land plants. All UPP pathways are automatically imported into databases regardless of Pathologic predictions. Summary from MetaCyc: This anaplerotic pathway replenishes the intermediates of the TCA cycle. EC 4.1.1.31 (PEPC), is an enzyme often associated with photosynthesis in C4 plants such as Zea mays (see C4 photosynthetic carbon assimilation cycle, NADP-ME type). However, in C3 plants, such as Arabidopsis thaliana, this enzyme plays a role in several processes such as replenishing depleted TCA cycle compounds that have been used for nitrogen assimilation or other tasks [PMID 17894783, 20202167]. The enzyme, which is the major anaplerotic source for the replenishement of TCA cycle intermediates, achieves this function by enabling the fixation of CO2 into oxaloacetate. Since the enzyme accepts only hydrogen carbonate molecules, CO2 needs to be converted to hydrogen carbonate by the enzyme carbonic anhydrase [PMID 10515911]. The pathway also plays an important part in some autotrophic bacteria and archaea such as the thermophilic methanogenic archaeon Methanothermobacter thermautotrophicus. The organism is an autotrophic anaerobe that can grow on a gas mixture of CO2 and H2 as its carbon and energy sources, respectively. It possesses two oxaloacetate-synthesizing enzymes, pyruvate carboxylase and phosphoenolpyruvate carboxylase [PMID 9478969].
